Candidate Homo sapiens genes, from OCR of the figure and alias matching: TG, ANKK1, NGF

Caption: Nutritional lipids lead to increased synthesis of TG-rich particles and export by the gut. At the level of the brain, the tripartite synapse composed of neurons and astrocytes will detect changes in nutrient availability. Free fatty acids (FFA) enter astrocytes or neurons through lipid receptors/transporters or via lipoprotein lipase (LPL) mediated breakdown of lipoprotein. Once in the cell FFA can enter the TCA-cycle but can also directly activate lipid-activated nuclear receptors (NR) including proliferated activated receptors delta (PPARδ) or the nuclear enhancer of kappa-light-chain-enhancer of activated B cells (NF-κΒ) signaling pathways, or through indirect pathways involving Toll-like receptor activation, inflammatory processes, ER-stress, or prostaglandin (PG) synthesis. In turn, activated NR and NF-κB exert a direct regulation at the transcriptional level on dopamine D2 receptor (D2R). At the level of the astrocyte, NF-κB activation leads to increased cytokine production which promotes the release of the neural-growth factor (NGF). NGF released by astrocyte directly regulates neural D2R abundance. The astrocyte-specific Ankyrin repeat and kinase domain containing 1 (ANKK1) directly interacts with NF-κB and MAP kinases. In that regard, mutation of ANKK1 (TaqIA A1) would directly impact most FFA-induced cellular responses. At the level of DA neuron signaling, early D2R response and late β-arrestin mediated responses could both be affected by a FFA/ANKK1 initiated pathway.
Paper: Dietary triglycerides as signaling molecules that influence reward and motivation. Chloé Berland, et al. Curr Opin Behav Sci. 2016 Jun;9:126-135. PMC5295493, F2
Pathway figure: Dietary triglycerides as signaling molecules that influence reward and motivation
